Pathway figure: Summary of gene expression analysis with the mini-array system
Paper: Gene Expression Profiling of the Tetrapyrrole Metabolic Pathway in Arabidopsis with a Mini-Array System. Fuminori Matsumoto, et al. Plant Physiol. 2004 Aug;135(4):2379-2391. PMC520805, F5
Candidate Homo sapiens genes, from OCR of the figure and alias matching: C3, UROS, HARS2, HMOX2, PORCN, TNFSF14

Caption: Summary of gene expression analysis with the mini-array system. The tetrapyrrole biosynthetic pathway is depicted. Genes investigated in this study are shown by blue arrows in the pathway. For each gene, the NE values of 3-d-old etiolated seedlings (black bar) and 3-week-old seedlings grown under 12-h light/12-h dark regime (green bar) are shown. Results of gene clustering at the onset of greening, and rhythmic growth are shown on the right.
